Eucalyptol
Gallus gallus, Comparative Toxicogenomics Database, MeSH D000077591

Interactions in context:
- Eucalyptol inhibits the reaction [bisphenol A results in increased expression of BAK1 mRNA] (PMID 35483150)
- Eucalyptol inhibits the reaction [bisphenol A results in increased expression of BAK1 protein] (PMID 35483150)
- Eucalyptol inhibits the reaction [bisphenol A results in decreased expression of BCL2 mRNA] (PMID 35483150)
- Eucalyptol inhibits the reaction [bisphenol A results in decreased expression of BCL2 protein] (PMID 35483150)
- Eucalyptol inhibits the reaction [bisphenol A results in increased expression of CASP3 mRNA] (PMID 35483150)
- Eucalyptol inhibits the reaction [bisphenol A results in increased expression of CASP3 protein] (PMID 35483150)
- Eucalyptol inhibits the reaction [bisphenol A results in increased expression of CASP9 mRNA] (PMID 35483150)
- Eucalyptol inhibits the reaction [bisphenol A results in increased expression of CYCS mRNA] (PMID 35483150)
- Eucalyptol inhibits the reaction [bisphenol A results in increased expression of CYCS protein] (PMID 35483150)
- Eucalyptol inhibits the reaction [bisphenol A results in increased expression of MAPK3 mRNA] (PMID 35483150)
- Eucalyptol inhibits the reaction [bisphenol A results in increased expression of MAPK3 protein] (PMID 35483150)
- Eucalyptol inhibits the reaction [bisphenol A results in increased expression of MAPK8 mRNA] (PMID 35483150)
- Eucalyptol inhibits the reaction [bisphenol A results in increased expression of MLKL mRNA] (PMID 35483150)
- Eucalyptol inhibits the reaction [bisphenol A results in increased expression of MLKL protein] (PMID 35483150)
- Eucalyptol inhibits the reaction [bisphenol A results in increased expression of RIPK1 mRNA] (PMID 35483150)
- Eucalyptol inhibits the reaction [bisphenol A results in increased expression of RIPK1 protein] (PMID 35483150)
- Eucalyptol inhibits the reaction [bisphenol A results in increased expression of RIPK3 mRNA] (PMID 35483150)
- Eucalyptol inhibits the reaction [bisphenol A results in increased expression of RIPK3 protein] (PMID 35483150)

Effects on cell and tissue processes:
- Eucalyptol inhibits the reaction [bisphenol A results in increased negative regulation of catalase activity], in Neutrophils (PMID 35483150)
- Eucalyptol inhibits the reaction [bisphenol A results in increased negative regulation of glutathione peroxidase activity], in Neutrophils (PMID 35483150)
- Eucalyptol inhibits the reaction [bisphenol A results in decreased neutrophil extracellular trap], in Neutrophils (PMID 35483150)
- Eucalyptol inhibits the reaction [bisphenol A results in increased positive regulation of apoptotic process], in Neutrophils (PMID 35483150)
- Eucalyptol inhibits the reaction [[bisphenol A results in increased positive regulation of cellular response to oxidative stress] which results in increased abundance of Malondialdehyde], in Neutrophils (PMID 35483150)
- Eucalyptol inhibits the reaction [bisphenol A results in increased positive regulation of necroptotic process], in Neutrophils (PMID 35483150)
- Eucalyptol inhibits the reaction [bisphenol A results in increased positive regulation of nitric oxide biosynthetic process], in Neutrophils (PMID 35483150)
- Eucalyptol inhibits the reaction [bisphenol A results in increased positive regulation of nitric-oxide synthase activity], in Neutrophils (PMID 35483150)
